MNXR193777: reaction in the MetaNetX namespace

Reaction: 4 GDP + P. gingivalis capped core I-lipid A (penta-acylated) + 4 H(+) = 4 GDP-alpha-D-mannose + P. gingivalis uncapped core I-lipid A (penta-acylated)
Mass and charge balanced.
EC numbers: 2.4.1

The same reaction in each source database:
- MetaCyc RXN-22259: 4 GDP-alpha-D-mannose + P. gingivalis uncapped core I-lipid A (penta-acylated) => P. gingivalis capped core I-lipid A (penta-acylated) + 4 GDP + 4 H+
